Relations of Homo sapiens NFE2L2 in PhosphoSitePlus, through Pathway Commons

NFE2L2 has its phosphorylation controlled by CDK5 [PMID 23312004, 25159151, 25909891, 27251275, 27281782, 31805502 and 1 more]; FYN [PMID 21097520, 32295843]; GSK3B [PMID 16551619, 21245377, 22142471, 22751928, 22964642, 29717933 and 2 more]; MAPK8 [PMID 19668370, 20068231, 23186163, 23749302, 25159151, 25850435 and 4 more]; MAPKAPK5 [PMID 19668370, 37126714]; PAK4 [PMID 35108418]; PRKAA1 [PMID 19668370, 23312004, 23749302, 25159151, 25909891, 27251275 and 4 more]; PRKCD [PMID 12198130, 12700136, 22302998, 22558124, 23645672, 25107906 and 13 more]; PRKCI [PMID 12198130, 12700136, 22302998, 22558124, 23645672, 25107906 and 13 more]; PRKCZ [PMID 12700136, 22302998, 22558124, 23645672, 25107906, 25236495 and 12 more].
NFE2L2 has its state changed by PRKCD [PMID 12198130, 12700136, 22302998, 22558124, 23645672, 24866057 and 16 more].